ERCC2: pathway-derived functional interactions
Reactome functional interaction network. Organism: Homo sapiens.

ERCC2 acts on [catalysis, same complex, shared input] GTF2A1, GTF2A2, GTF2B, GTF2E1, GTF2E2, RPS27A, TAF1, TAF10, TAF11, TAF12, TAF13, TAF15, TAF1L, TAF2, TAF3, TAF4, TAF4B, TAF5, TAF6, TAF7, TAF9, TAF9B, TBP, UBA52, UBB, UBC.
ERCC2 acts on and is acted on by [catalysis, same complex, shared input] CCNH, CDK7, ERCC3, GTF2F1, GTF2F2, GTF2H1, GTF2H2, GTF2H3, GTF2H4, GTF2H5, MNAT1, POLR2A, POLR2B, POLR2C, POLR2D, POLR2E, POLR2F, POLR2G, POLR2H, POLR2I, POLR2J, POLR2K, POLR2L.
ERCC2 is acted on by [activation, same complex, shared input] ELL.
ERCC2 is acted on by [activation] CBX3, H3-3A, H3C1, H3C15, H4C1.
ERCC2 is acted on by [catalysis, same complex, shared input] CTDP1.
ERCC2 is acted on by [catalysis] CIAO1, CIAO2B, CIAO3, LIG1, LIG3, MMS19, RNF111, XRCC1.
ERCC2 is acted on by [expression control] FOS, PBX3, POU2F2.
ERCC2 is functionally linked, without direction, to [same complex, shared input] AFF4, AQR, CAVIN1, CCNK, CCNT1, CCNT2, CDC73, CDK12, CDK9, CETN2, CHD1L, CTR9, CUL4A, CUL4B, DDB1, DDB2, EAF1, EAF2, ELOA, ELOA2, ELOB, ELOC, ERCC1, ERCC4, ERCC5, ERCC6, ERCC8, ISY1, IWS1, LEO1, MLLT1, MLLT3, NELFA, NELFB, NELFCD, NELFE, PAF1, PARP1, PCNA, POLD1, POLD2, POLD3, POLD4, POLK, POLR1A, POLR1B, POLR1C, POLR1D, POLR1E, POLR1F, POLR1G, POLR1H, PPIE, PRPF19, RAD23B, RBX1, RFC1, RFC2, RFC3, RFC4, RFC5, RNGTT, RNMT, RPA1, RPA2, RPA3, RRN3, RTF1, SKIC8, SSRP1, SUPT16H, SUPT4H1, SUPT5H, SUPT6H, TAF1A, TAF1B, TAF1C, TAF1D, TCEA1, TTF1, UBTF, USP7, UVSSA, XAB2, XPA, XPC, ZNF830.
ERCC2 is functionally linked, without direction, to [same complex] SUMO1, SUMO2, SUMO3.
ERCC2 is functionally linked, without direction, to [shared input] COPS2, COPS3, COPS4, COPS5, COPS6, COPS7A, COPS7B, COPS8, GPS1, NCBP1, NCBP2, NUBP1, NUBP2, UBE2N, UBE2V2.